Regulon: LexA regulon
Organism: Gluconobacter oxydans 621H
Source: RegPrecise 3
Regulator type: Transcription factor
Regulation mode: repressor
Size: 5 genes in 5 operons
Method: comparative genomics reconstruction; positions are relative to the first gene's start codon
Biological process: SOS response
Effector: DNA damage
Regulator family: LexA
Regulator locus tag: GOX2276
Regulog: LexA - Rhodospirillales

Regulated operons:
- yoaA. Site: TTTCACGTTCCGTTC at -71 (score 4.1). Genes: yoaA (GOX1904): DinG family ATP-dependent helicase.
- recG. Site: GGTTTCGTTTTGTTC at -90 (score 4.5). Genes: recG (GOX0056): ATP-dependent DNA helicase RecG (EC 3.6.1.-).
- recA. Site: GAACATTTTGCGAAC at -116 (score 2.1). Genes: recA (GOX1522): Recombinase A.
- dinB. Site: GATCTTGTTTCGTTC at -39 (score 4.6). Genes: dinB (GOX0844): DNA polymerase IV (EC 2.7.7.7).
- lexA. Site: GAACCTATAAGGAAC at -24 (score 1.6). Genes: lexA (GOX2276): SOS-response repressor and protease LexA (EC 3.4.21.88).
